MNXR149636: trans-5-O-(4-coumaroyl)-D-shikimate,[reduced NADPH---hemoprotein reductase]:oxygen oxidoreductase (3'-hydroxylating)

Reaction: trans-4-coumaroylshikimate (MNXM2787) + [Reduced NADPH---hemoprotein reductase] (MNXM728239) + O2 (MNXM735438) = 5-O-[(E)-caffeoyl]-shikimate (MNXM4499) + [Oxidized NADPH---hemoprotein reductase] (MNXM729103) + H2O (WATER)
Not balanced or not checked.
Compounds:
- trans-4-coumaroylshikimate (MNXM2787; chebi:57768), C16H15O7, charge -1, SMILES O=C(/C=C/C1=CC=C(O)C=C1)O[C@@H]1CC(C(=O)[O-])=C[C@@H](O)[C@H]1O
- [Reduced NADPH---hemoprotein reductase] (MNXM728239; keggC:C03024)
- O2 (MNXM735438; chebi:15379), O2, charge 0, SMILES O=O
- 5-O-[(E)-caffeoyl]-shikimate (MNXM4499; chebi:91005), C16H15O8, charge -1, SMILES O=C(/C=C/C1=CC=C(O)C(O)=C1)O[C@@H]1CC(C(=O)[O-])=C[C@@H](O)[C@H]1O
- [Oxidized NADPH---hemoprotein reductase] (MNXM729103; keggC:C03161)
- H2O (WATER; mnx:WATER), H2O, charge 0, SMILES [H]O[H]
EC numbers: 1.14.14.96 (5-O-(4-coumaroyl)-D-quinate 3'-monooxygenase)

The same reaction in each source database:
- KEGG R06582 (trans-5-O-(4-coumaroyl)-D-shikimate,[reduced NADPH---hemoprotein reductase]:oxygen oxidoreductase (3'-hydroxylating)): 4-Coumaroylshikimate + [Reduced NADPH---hemoprotein reductase] + Oxygen <=> 5-O-Caffeoylshikimic acid + [Oxidized NADPH---hemoprotein reductase] + H2O
